Caption: Mechanism diagram of the protective effect of apo-LF on LPS-induced intestinal inflammatory injury.
Paper: The Protective Effects of Iron Free Lactoferrin on Lipopolysaccharide-Induced Intestinal Inflammatory Injury via Modulating the NF-κB/PPAR Signaling Pathway. Hongya Wu, et al. Foods. 2022 Nov;11(21):3378. PMC9658706, F6
Pathway figure: Protective Effects of Iron Free Lactoferrin on Lipopolysaccharide-Induced Intestinal Inflammatory Injury via Modulating the NFKB/PPAR Signaling Pathway
